# Demyelination
Organism: Homo sapiens
Source: DisGeNet, disease

Members (7):
1. IGF1, MAT1A, MBP, MOG, PMP22, SIRT1, TP53